Other reactions (part 16 of 36)

ModelSEED model template for human. Each reaction is followed by the functional roles that bring it into a model.

2 H+ + gamma-Carotene => 1',2'-Dihydro-gamma-carotene (rxn15687; gapfilling)
gamma-Carotene => 2 H+ + 1',2'-Dihydrochlorobactene (rxn15688; gapfilling)
H2O + Fructoselysine 6-phosphate <=> L-Lysine + alpha-D-Glucose 6-phosphate (rxn15721; gapfilling)
H2O + Fructoselysine 6-phosphate <=> D-Lysine + alpha-D-Glucose 6-phosphate (rxn15722; gapfilling)
H2O + Fructoselysine 6-phosphate <=> L-Lysine + beta-D-Glucose 6-phosphate (rxn15723; gapfilling)
H2O + Fructoselysine 6-phosphate <=> D-Lysine + beta-D-Glucose 6-phosphate (rxn15724; gapfilling)
NAD + (R)-2-Hydroxyglutarate <=> NADH + 2-Oxoglutarate + H+ (rxn15726; gapfilling)
Acyl phosphate + alpha-D-Glucose => Carboxylic acid + alpha-D-Glucose 6-phosphate (rxn15729; gapfilling)
beta-D-Glucose + Acyl phosphate => Carboxylic acid + beta-D-Glucose 6-phosphate (rxn15730; gapfilling)
Acyl phosphate + alpha-D-Mannose => Carboxylic acid + D-mannose-6-phosphate (rxn15731; gapfilling)
beta-D-Mannose + Acyl phosphate => Carboxylic acid + D-mannose-6-phosphate (rxn15732; gapfilling)
D-Fructose + Acyl phosphate => Carboxylic acid + beta-D-Fructose 6-phosphate (rxn15733; gapfilling)
beta-D-Glucose + Phosphoramidate => NH3 + Glucose-1-phosphate (rxn15740; gapfilling)
Phosphoramidate + alpha-D-Glucose => NH3 + Glucose-1-phosphate (rxn15741; gapfilling)
S-Adenosyl-L-methionine + L-Tryptophan => S-Adenosyl-homocysteine + H+ + L-2-Methyltryptophan (rxn15744; gapfilling)
H2O + N-Acetyl-4-O-acetylneuraminate => Acetate + H+ + N-Acetyl-alpha-neuraminate (rxn15759; gapfilling)
H2O + N-Acetyl-4-O-acetylneuraminate => Acetate + H+ + N-Acetyl-beta-neuraminate (rxn15760; gapfilling)
H2O + N-Acetyl-9-O-acetylneuraminate => Acetate + H+ + N-Acetyl-alpha-neuraminate (rxn15761; gapfilling)
H2O + N-Acetyl-9-O-acetylneuraminate => Acetate + H+ + N-Acetyl-beta-neuraminate (rxn15762; gapfilling)
L-Cysteine + IAOx N-oxide <=> H2O + S-(Indolylmethylthiohydroximoyl)-L-cysteine (rxn15764; gapfilling)
Glycerone-phosphate + L-Aspartate4-semialdehyde => 2 H2O + Phosphate + H+ + 3,4-AHBA (rxn15774; gapfilling)
GSH + S <=> S-Sulfanylglutathione (rxn15776; gapfilling)
NADP + 2-Dehydro-D-galactonate <=> NADPH + H+ + 2,5-diketo-D-gluconate (rxn15833; gapfilling)
NADP + L-Idonate <=> NADPH + H+ + 2-Dehydro-D-galactonate (rxn15834; gapfilling)
NADP + L-Idonate <=> NADPH + H+ + 2-Dehydro-D-gluconate (rxn15835; gapfilling)
GDP-mannose + beta-D-Fructose 6-phosphate <=> GDP + H+ + Mannosylfructose 6-phosphate (rxn15878; gapfilling)
ATP + N-Acetyl-beta-D-galactosamine => ADP + H+ + N-Acetyl-D-galactosamine 1-phosphate (rxn15881; gapfilling)
ATP + N-Acetyl-beta-D-glucosamine => ADP + H+ + N-Acetyl-alpha-D-glucosamine 1-phosphate (rxn15882; gapfilling)
H+ + C-132-Carboxypyropheophorbide a => CO2 + Pyropheophorbide a (rxn15885; gapfilling)
UDP-L-arabinose <=> UDP-L-arabinofuranose (rxn15898; gapfilling)
ATP + H+ + Gentamicin A => PPi + 2''-Adenylylgentamicin A (rxn15917; gapfilling)
H2O + O2 + N1-Acetylspermidine => H2O2 + Putrescine + 3-Acetamidopropanal (rxn15944; gapfilling)
Methanophenazine + H2 <=> Dihydromethanophenazine (rxn15961; gapfilling)
3-Phosphoglycerate => D-fructose-1,6-bisphosphate (rxn15965; gapfilling)
3-Phosphoglycerate => beta-D-Fructose 1,6-bisphosphate (rxn15966; gapfilling)
CO2 + 3 H+ + 2 e- <=> H2O + CO (rxn16153; gapfilling)
CoA + CO2 + H+ + 2 e- + Methylcorrinoid <=> H2O + Acetyl-CoA + Corrinoid (rxn16164; gapfilling)
Quinate + C15602 <=> 5-Dehydroquinate + p-Hydroquinone (rxn16165; gapfilling)
H+ + Methylmercury <=> Hg2+ + Methane (rxn16180; gapfilling)
Landomycin J => Landomycin B (rxn16202; gapfilling)
Landomycin B => Landomycin A (rxn16203; gapfilling)
O2 + 2-Oxoglutarate + L-Arginine => CO2 + Succinate + beta-Hydroxyarginine (rxn16204; gapfilling)
ATP + 2 CTP + tRNA precursor <=> 3 PPi + tRNA with a 3' CCA end (rxn16219; gapfilling)
CTP + tRNA precursor <=> PPi + tRNA with a 3' cytidine (rxn16220; gapfilling)
CTP + tRNA with a 3' cytidine => PPi + tRNA with a 3' CC end (rxn16221; gapfilling)
ATP + tRNA with a 3' CC end => PPi + tRNA with a 3' CCA end (rxn16223; gapfilling)
Fe+3 + Apoferritin <=> Ferritin (rxn16259; gapfilling)
UDPglucuronate + Aglycon <=> UDP + Acceptor beta-D-glucuronoside (rxn16265; gapfilling)
2 NO + Menaquinol <=> H2O + Nitrous oxide + mql7 (rxn16282; gapfilling)
H2O + NAD + Glucuronate <=> NADH + 2 H+ + Glucarate (rxn16284; gapfilling)
H2O + NAD + beta-D-Glucuronic acid <=> NADH + 2 H+ + Glucarate (rxn16285; gapfilling)
ATP + Acetate + ACP => PPi + AMP + Acetyl-ACP (rxn16317; gapfilling)
Ethanol + Q <=> Acetaldehyde + QH2 (rxn16323; gapfilling)
Formate + A <=> CO2 + AH2 (rxn16325; gapfilling)
Oxalate + 2 Oxidizedferredoxin => 2 CO2 + 2 Reducedferredoxin (rxn16328; gapfilling)
H+ + Indole-3-carboxylate => CO2 + indol (rxn16330; gapfilling)
Succinate + mql7 <=> Fumarate + Menaquinol (rxn16332; gapfilling)
(3Z)-Phycoerythrobilin + 2 Oxidizedferredoxin => 4 H+ + Biliverdin + 2 Reducedferredoxin (rxn16333; gapfilling)
O2 + 2 Menaquinol => 2 H2O + 2 mql7 (rxn16334; gapfilling)
H2O + D-Amino acid + C15602 <=> NH3 + 2-Oxo acid + p-Hydroquinone (rxn16335; gapfilling)
Formate + C15602 <=> CO2 + p-Hydroquinone (rxn16336; gapfilling)
Nitrate + p-Hydroquinone <=> H2O + Nitrite + C15602 (rxn16339; gapfilling)
2 H+ + trdox + 2 Reducedferredoxin <=> trdrd + 2 Oxidizedferredoxin (rxn16344; gapfilling)
O2 + 2 QH2 => 2 H2O + 2 Q (rxn16346; gapfilling)
H2O2 + 2 H+ + HBr + RH <=> 2 H2O + RBr (rxn16347; gapfilling)
H2O2 + H+ + RH <=> H2O + ROH (rxn16349; gapfilling)
NAD + 2 Oxidizedferredoxin + 2 H2 => NADH + 3 H+ + 2 Reducedferredoxin (rxn16350; gapfilling)
O2 + 2-Oxoglutarate + Protein N6,N6-dimethyl-L-lysine => CO2 + Succinate + Formaldehyde + Protein N6-methyl-L-lysine (rxn16352; gapfilling)
O2 + 2-Oxoglutarate + Protein N6-methyl-L-lysine => CO2 + Succinate + Formaldehyde + Protein lysine (rxn16353; gapfilling)
O2 + NH3 + AH2 <=> H2O + Hydroxylamine + A (rxn16361; gapfilling)
NADP + L-Tyrosine + I- <=> NADPH + 3-Iodo-L-tyrosine (rxn16362; gapfilling)
NADP + I- + 3-Iodo-L-tyrosine <=> NADPH + L-Diiodotyrosine (rxn16363; gapfilling)
S-Adenosyl-L-methionine + I- <=> S-Adenosyl-homocysteine + Methyl iodide (rxn16364; gapfilling)
NAD + CoA + (R)-Acetoin <=> NADH + Acetyl-CoA + H+ + Acetaldehyde (rxn16365; gapfilling)
Acetyl-CoA + H+ + Malonyl-CoA => CoA + CO2 + Acetoacetyl-CoA (rxn16368; gapfilling)
Benzoyl-CoA + Phenylcarbinol => CoA + Benzyl benzoate (rxn16369; gapfilling)
Sulfite + phosphoserine => Phosphate + L-Cysteate (rxn16371; gapfilling)
Spermidine + S-Adenosylmethioninamine <=> 2 H+ + 5-Methylthioadenosine + Thermospermine (rxn16372; gapfilling)
H2O + DPG <=> Phosphate + 2-Phospho-D-glycerate (rxn16373; gapfilling)
H+ + SALC => CO2 + Phenol (rxn16381; gapfilling)
H2O2 + 2 L-Ascorbate => 2 H2O + 2 H+ + 2 Ascorbate radical (rxn16382; gapfilling)
NADPH + 2 Fe+3 => NADP + H+ + 2 Fe+2 (rxn16383; gapfilling)
H2O + 2 NAD + (R)-2,3-Dihydroxypropane-1-sulfonate <=> 2 NADH + 3 H+ + (2R)-3-Sulfolactate (rxn16387; gapfilling)
D-glucose-6-phosphate + Coenzyme F420 <=> Reduced coenzyme F420 + 6-phospho-D-glucono-1-5-lactone (rxn16392; gapfilling)
Coenzyme F420 + alpha-D-Glucose 6-phosphate <=> Reduced coenzyme F420 + 6-phospho-D-glucono-1-5-lactone (rxn16393; gapfilling)
Coenzyme F420 + beta-D-Glucose 6-phosphate <=> Reduced coenzyme F420 + 6-phospho-D-glucono-1-5-lactone (rxn16394; gapfilling)
L-Sorbose + A <=> AH2 + L-Sorbosone (rxn16395; gapfilling)
Ethanol + N,N-Dimethyl-4-nitrosoaniline <=> Acetaldehyde + 4-(Hydroxylamino)-N,N-dimethylaniline (rxn16396; gapfilling)
Methanol + N,N-Dimethyl-4-nitrosoaniline <=> Formaldehyde + 4-(Hydroxylamino)-N,N-dimethylaniline (rxn16397; gapfilling)
NADPH + O2 + H+ + Benzoyl-CoA => H2O + NADP + 2,3-Dihydro-2,3-dihydroxybenzoyl-CoA (rxn16399; gapfilling)
NADP + CoA + Sulfoacetaldehyde <=> NADPH + H+ + Sulfoacetyl-CoA (rxn16401; gapfilling)
FMN + 2-amino-2-deoxyisochorismic acid => H+ + FMNH2 + 3-(1-Carboxyvinyloxy)anthranilate (rxn16403; gapfilling)
O2 + 7-Chloro-L-tryptophan => H2O2 + 2-Imino-3-(7-chloroindol-3-yl)propanoate (rxn16404; gapfilling)
H2O2 + H+ + Cl- <=> H2O + Hypochlorous acid (rxn16408; gapfilling)
O2 + 4 2-Imino-3-(7-chloroindol-3-yl)propanoate => 2 H2O + 2 NH3 + 2 H+ + 2 3,4-Bis(7-chloroindol-3-yl)pyrrole-2,5-dicarboxylate (rxn16410; gapfilling)
4 NADH + 4 O2 + 6 H+ + 3,4-Bis(7-chloroindol-3-yl)pyrrole-2,5-dicarboxylate => 6 H2O + 4 NAD + 2 CO2 + Dichloroarcyriaflavin A (rxn16411; gapfilling)
O2 + L-Tryptophan + H+ + Cl- + FADH2 <=> 2 H2O + FAD + 7-Chloro-L-tryptophan (rxn16414; gapfilling)
O2 + 2-Oxoglutarate + L-Proline => CO2 + Succinate + cis-3-Hydroxy-L-proline (rxn16416; gapfilling)
NADPH + O2 + L-Tryptophan => H2O + NADP + N-Hydroxy-L-tryptophan (rxn16426; gapfilling)
NADPH + O2 + H+ + N-Hydroxy-L-tryptophan => H2O + NADP + N,N-Dihydroxy-L-tryptophan (rxn16427; gapfilling)
H+ + N,N-Dihydroxy-L-tryptophan => H2O + CO2 + 3-Indoleacetaldoxime (rxn16428; gapfilling)
O2 + 2 H+ + Progesterone + Reducedferredoxin => H2O + Oxidizedferredoxin + 15beta-Hydroxyprogesterone (rxn16430; gapfilling)
ATP + D-Alanine + D-Lactate => ADP + Phosphate + D-Alanyl-(R)-lactate (rxn16431; gapfilling)
ATP + D-Aspartate + [beta-GlcNAc-(1->4)-Mur2Ac(oyl-L-Ala-gamma-D-Glu-L-Lys-D-Ala-D-Ala)]n <=> ADP + Phosphate + H+ + [beta-GlcNAc-(1->4)-Mur2Ac(oyl-L-Ala-gamma-D-Glu-6-N-(beta-D-Asp)-L-Lys-D-Ala-D-Ala)]n (rxn16433; gapfilling)
ATP + L-Cysteine + 1-O-(2-Amino-2-deoxy-alpha-D-glucopyranosyl)-1D-myo-inositol => PPi + AMP + 1-O-[2-(L-Cysteinamido)-2-deoxy-alpha-D-glucopyranosyl]-1D-myo-inositol (rxn16434; gapfilling)
ATP + L-Aspartate + [L-Asp(4-L-Arg)]n <=> ADP + Phosphate + H+ + [L-Asp(4-L-Arg)]n-L-Asp (rxn16435; gapfilling)
ATP + L-Arginine + [L-Asp(4-L-Arg)]n-L-Asp <=> ADP + Phosphate + H+ + [L-Asp(4-L-Arg)]n+1 (rxn16436; gapfilling)
ATP + D-Alanine + D-Serine => ADP + Phosphate + H+ + D-Alanyl-D-serine (rxn16437; gapfilling)
ATP + UDP-N-acetylmuramoyl-L-alanyl-D-glutamate + D-Lysine => ADP + Phosphate + H+ + UDP-N-acetylmuramoyl-L-alanyl-D-glutamyl-D-lysine (rxn16438; gapfilling)
ATP + L-Lysine + [tRNA(Ile2)]-cytidine34 => H2O + PPi + AMP + [tRNA(Ile2)]-lysidine34 (rxn16439; gapfilling)
H2O + ATP + L-Glutamine + Cobyrinate => ADP + Phosphate + L-Glutamate + H+ + Cobyrinate c-monamide (rxn16440; gapfilling)
H2O + ATP + L-Glutamine + Cobyrinate c-monamide => ADP + Phosphate + L-Glutamate + 2 H+ + Cob(II)yrinate diamide (rxn16441; gapfilling)
Farnesyldiphosphate => PPi + (-)-alpha-Gurjunene (rxn16448; gapfilling)
S-Adenosyl-L-methionine + 3'-O-Methyltricetin <=> S-Adenosyl-homocysteine + H+ + Tricin (rxn16455; gapfilling)
Farnesyldiphosphate => PPi + (+)-Cubenene (rxn16457; gapfilling)
H2O + Farnesyldiphosphate => PPi + (+)-Epicubenol (rxn16459; gapfilling)
3 H+ + 3 Malonyl-CoA + Benzoyl-CoA => 4 CoA + 4 CO2 + 3,5-Dihydroxybiphenyl (rxn16463; gapfilling)
Acetyl-CoA + 3-Hexenol => CoA + (Z)-3-Hexen-1-ol acetate (rxn16473; gapfilling)
UDP-N-acetylglucosamine + Inositol 3-phosphate <=> UDP + H+ + 1-O-(2-Acetamido-2-deoxy-alpha-D-glucopyranosyl)-1D-myo-inositol 3-phosphate (rxn16478; gapfilling)
S-Adenosyl-L-methionine + F- <=> L-Methionine + 5'-Deoxy-5'-fluoroadenosine (rxn16481; gapfilling)
L-Tryptophan + DMAPP => PPi + 7-(3-Methylbut-2-enyl)-L-tryptophan (rxn16482; gapfilling)
S-Adenosyl-L-methionine + Cl- <=> L-Methionine + 5-Deoxy-5-chloroadenosine (rxn16483; gapfilling)
H2O + ATP + 1,6-Anhydro-N-acetyl-beta-muramate <=> ADP + H+ + N-Acetyl-beta-muramate 6-phosphate (rxn16484; gapfilling)
UDP-glucose + di-trans,poly-cis-Undecaprenyl phosphate <=> UMP + alpha-D-Glucopyranosyl-diphospho-ditrans,octacis-undecaprenol (rxn16485; gapfilling)
UDP-xylose + 3-O-alpha-D-Mannopyranosyl-alpha-D-mannopyranose => H+ + UMP + 3-O-(6-O-alpha-D-Xylosylphospho-alpha-D-mannopyranosyl)-alpha-D-mannopyranose (rxn16486; gapfilling)
zeta-Carotene + 2 A <=> Lycopene + 2 AH2 (rxn16502; gapfilling)
H2O + H+ + 5-Methylthioadenosine => NH3 + 5'-S-Methyl-5'-thioinosine (rxn16503; gapfilling)
3-Phosphoglycerate + NDP-glucose <=> NDP + 2-O-(alpha-D-Glucopyranosyl)-3-phospho-D-glycerate (rxn16506; gapfilling)
H2O + 2-O-(alpha-D-Glucopyranosyl)-3-phospho-D-glycerate <=> Phosphate + 2-O-(alpha-D-Glucopyranosyl)-D-glycerate (rxn16507; gapfilling)
Glycerate + ADPglucose <=> ADP + H+ + 2-O-(alpha-D-Glucopyranosyl)-D-glycerate (rxn16508; gapfilling)
GDP-mannose + Glycerate <=> GDP + H+ + alpha-Mannosylglycerate (rxn16509; gapfilling)
GDP-mannose + 2-O-(alpha-D-Glucopyranosyl)-3-phospho-D-glycerate <=> GDP + H+ + 2-O-[2-O-(alpha-D-Mannopyranosyl)-alpha-D-glucopyranosyl]-3-phospho-D-glycerate (rxn16510; gapfilling)
Phosphate + 5'-S-Methyl-5'-thioinosine <=> HYXN + methylthioribose-1-phosphate (rxn16511; gapfilling)
H2O + [Protein]-3-O-(N-acetyl-D-glucosaminyl)-L-serine => N-Acetyl-D-glucosamine + [Protein]-L-serine (rxn16515; gapfilling)
H2O + [Protein]-3-O-(N-acetyl-D-glucosaminyl)-L-serine => N-Acetyl-beta-D-glucosamine + [Protein]-L-serine (rxn16516; gapfilling)
H2O + [Protein]-3-O-(N-acetyl-D-glucosaminyl)-L-threonine => N-Acetyl-D-glucosamine + [Protein]-L-threonine (rxn16517; gapfilling)
H2O + [Protein]-3-O-(N-acetyl-D-glucosaminyl)-L-threonine => N-Acetyl-beta-D-glucosamine + [Protein]-L-threonine (rxn16518; gapfilling)
UDP-N-acetylglucosamine + [Protein]-L-serine <=> UDP + H+ + [Protein]-3-O-(N-acetyl-D-glucosaminyl)-L-serine (rxn16520; gapfilling)
UDP-N-acetylglucosamine + [Protein]-L-threonine <=> UDP + H+ + [Protein]-3-O-(N-acetyl-D-glucosaminyl)-L-threonine (rxn16521; gapfilling)
S-Adenosyl-L-methionine + Tricin <=> S-Adenosyl-homocysteine + H+ + 3',4',5'-O-Trimethyltricetin (rxn16522; gapfilling)
Terpentedienyl diphosphate => PPi + Terpentetriene (rxn16528; gapfilling)
Geranylgeranyl diphosphate => PPi + Elisabethatriene (rxn16529; gapfilling)
4 FAD + Dehydrosqualene => 4 FADH2 + 4,4'-Diapolycopene (rxn16536; gapfilling)
15-cis-Phytoene + 3 A <=> Neurosporene + 3 AH2 (rxn16537; gapfilling)
15-cis-Phytoene + 2 A <=> zeta-Carotene + 2 AH2 (rxn16539; gapfilling)
1,5-Anhydro-D-fructose => H2O + 1,5-Anhydro-4-deoxy-D-glycero-hex-3-en-2-ulose (rxn16540; gapfilling)
1,5-Anhydro-4-deoxy-D-glycero-hex-3-en-2-ulose <=> 2-Hydroxy-2-(hydroxymethyl)-2H-pyran-3(6H)-one (rxn16541; gapfilling)
1,5-Anhydro-D-fructose => H2O + 2-Hydroxy-2-(hydroxymethyl)-2H-pyran-3(6H)-one (rxn16542; gapfilling)
15-cis-Phytoene + 5 A <=> 5 AH2 + 3,4-Dehydrolycopene (rxn16549; gapfilling)
1,5-Anhydro-4-deoxy-D-glycero-hex-3-en-2-ulose <=> 1,5-Anhydro-4-deoxy-D-glycero-hex-1-en-3-ulose (rxn16551; gapfilling)
trans-2,3-dihydro-3-hydroxyanthranilic acid <=> (1R,6S)-6-Amino-5-oxocyclohex-2-ene-1-carboxylate (rxn16553; gapfilling)
Geranylgeranyl diphosphate => Terpentedienyl diphosphate (rxn16560; gapfilling)
Geranylgeranyl diphosphate => Halima-5(6),13-dien-15-yl diphosphate (rxn16561; gapfilling)
15-cis-Phytoene + 4 A <=> Lycopene + 4 AH2 (rxn16562; gapfilling)
Homocitrate <=> Homoisocitrate (rxn16566; gapfilling)
H2O + 2 [L-Asp(4-L-Arg)]n+1 <=> [L-Asp(4-L-Arg)]n + L-Asp(4-L-Arg) (rxn16568; gapfilling)
ATP + H+ + Molybdopterin <=> PPi + Adenylated molybdopterin (rxn16574; gapfilling)
UDPglucuronate + D-Man-alpha-(1->3)-D-Glc-beta-(1->4)-D-Glc-alpha-1-diphospho-ditrans,octacis-undecaprenol <=> UDP + H+ + D-GlcA-beta-(1->2)-D-Man-alpha-(1->3)-D-Glc-beta-(1->4)-D-Glc-alpha-1-diphospho-ditrans,octacis-undecaprenol (rxn16580; gapfilling)
GDP-mannose + D-Glc-beta-(1->4)-Glc-alpha-1-diphospho-ditrans,octacis-undecaprenol <=> GDP + H+ + D-Man-alpha-(1->3)-D-Glc-beta-(1->4)-D-Glc-alpha-1-diphospho-ditrans,octacis-undecaprenol (rxn16581; gapfilling)
GDP-mannose + D-GlcA-beta-(1->2)-D-Man-alpha-(1->3)-D-Glc-beta-(1->4)-D-Glc-alpha-1-diphospho-ditrans,octacis-undecaprenol <=> GDP + H+ + D-Man-beta-(1->4)-GlcA-beta-(1->2)-D-Man-alpha-(1->3)-D-Glc-beta-(1->4)-D-Glc-alpha-1-diphospho-ditrans,octacis-undecaprenol (rxn16582; gapfilling)
H+ + Molybdate + Adenylated molybdopterin => H2O + AMP + Molybdoenzyme molybdenum cofactor (rxn16583; gapfilling)
L-Ascorbate + Fe+3 => 2 H+ + Ascorbate radical + Fe+2 (rxn16587; gapfilling)
H2O2 + Fatty acid <=> H2O + 2-Hydroxy fatty acid (rxn16588; gapfilling)
H2O2 + Fatty acid <=> H2O + 3-Hydroxy fatty acid (rxn16589; gapfilling)
Cyclic secondary alcohol + C15602 <=> Cyclic ketone + p-Hydroquinone (rxn16590; gapfilling)
NADP + Reduced coenzyme F420 <=> NADPH + H+ + Coenzyme F420 (rxn16596; gapfilling)
3 Nitrite => H2O + H+ + Nitrate + 2 NO (rxn16597; gapfilling)
Phosphate + GDP-glucose => GDP + H+ + Glucose-1-phosphate (rxn16598; gapfilling)
UDP-L-rhamnose + Soyasaponin III <=> UDP + H+ + Soyasaponin I (rxn16600; gapfilling)
Phosphoenolpyruvate + D-Man-beta-(1->4)-GlcA-beta-(1->2)-D-Man-alpha-(1->3)-D-Glc-beta-(1->4)-D-Glc-alpha-1-diphospho-ditrans,octacis-undecaprenol => Phosphate + 4,6-CH3(COO-)C-D-Man-beta-(1->4)-D-GlcA-beta-(1->2)-D-Man-alpha-(1->3)-D-Glc-beta-(1->4)-D-Glc-alpha-1-diphospho-ditrans,octacis-undecaprenol (rxn16604; gapfilling)
CMP-KDO + alpha-Kdo-(2->8)-alpha-Kdo-(2->4)-alpha-Kdo-(2->6)-lipid IVA => CMP + H+ + alpha-Kdo-(2->8)-[alpha-Kdo-(2->4)]-alpha-Kdo-(2->4)-alpha-Kdo-(2->6)-lipid IVA (rxn16608; gapfilling)
Lipid IV(A) + Undecaprenyl phosphate alpha-L-Ara4N <=> di-trans,poly-cis-Undecaprenyl phosphate + Lipid IIA (rxn16615; gapfilling)
kdo2-lipid iva + Undecaprenyl phosphate alpha-L-Ara4N <=> di-trans,poly-cis-Undecaprenyl phosphate + alpha-Kdo-(2->4)-alpha-Kdo-(2->6)-[4-P-L-Ara4N]-lipid IVA (rxn16616; gapfilling)
kdo2-lipid a + Undecaprenyl phosphate alpha-L-Ara4N <=> di-trans,poly-cis-Undecaprenyl phosphate + alpha-Kdo-(2->4)-alpha-Kdo-(2->6)-[4-P-L-Ara4N]-lipid A (rxn16623; gapfilling)
O2 + 2-Oxoglutarate + 2 H+ => H2O + 3 CO2 + Ethylene (rxn16626; gapfilling)
O2 + 2-Oxoglutarate + L-Arginine => H2O + CO2 + Succinate + H+ + 1-Pyrroline-5-carboxylate + Guanidine (rxn16627; gapfilling)
H2O + 2 Cytochrome c3+ + Arsenite <=> H+ + 2 Cytochrome c2+ + Arsenate (rxn16629; gapfilling)
N-Acetyl-alpha-neuraminate <=> N-Acetyl-beta-neuraminate (rxn16638; gapfilling)
O2 + FMNH2 + Triglycollamic acid => H2O + Glyoxalate + FMN + Iminodiacetate (rxn16639; gapfilling)
O2 + Linolenate => (9R,10E,12Z,15Z)-9-Hydroperoxyoctadeca-10,12,15-trienoate (rxn16651; gapfilling)
NADPH + O2 + H+ + Pentalen-13-ol => 2 H2O + NADP + Pentalen-13-al (rxn16654; gapfilling)
S-Adenosyl-L-methionine + Mycinamicin III <=> S-Adenosyl-homocysteine + H+ + Mycinamicin IV (rxn16664; gapfilling)
2-Oxoglutarate + dTDP-3-amino-3,6-dideoxy-alpha-D-galactopyranose <=> L-Glutamate + dTDP-3-dehydro-6-deoxy-alpha-D-galactopyranose (rxn16665; gapfilling)
H2O + beta-D-4-Deoxy-delta4-GlcA-(1->4)-beta-D-Glc-(1->4)-alpha-L-Rha-(1->3)-beta-D-Glc <=> 5-Dehydro-4-deoxy-D-glucuronate + beta-D-Glc-(1->4)-alpha-L-Rha-(1->3)-beta-D-Glc (rxn16672; gapfilling)
NADPH + O2 + H+ + 9beta-Pimara-7,15-dien-19-ol => 2 H2O + NADP + 9beta-Pimara-7,15-dien-19-al (rxn16704; gapfilling)
NADPH + O2 + 9beta-Pimara-7,15-dien-19-al => H2O + NADP + 9beta-Pimara-7,15-dien-19-oate (rxn16705; gapfilling)
Acetyl-CoA + dTDP-3-amino-3,6-dideoxy-alpha-D-galactopyranose => CoA + H+ + dTDP-3-acetamido-3,6-dideoxy-alpha-D-galactopyranose (rxn16713; gapfilling)
H2O + 7-Methylguanosine 5'-diphosphate => Phosphate + H+ + 7-Methylguanosine 5'-phosphate (rxn16717; gapfilling)
H2O + Farnesyldiphosphate <=> PPi + Cubebol (rxn16729; gapfilling)
Farnesyldiphosphate => PPi + gamma-Curcumene (rxn16732; gapfilling)
Farnesyldiphosphate => PPi + (-)-alpha-Cuprenene (rxn16733; gapfilling)
H2O + Farnesyldiphosphate => PPi + (+)-T-Muurolol (rxn16736; gapfilling)
dTDP-4-oxo-6-deoxy-D-glucose <=> dTDP-3-dehydro-6-deoxy-alpha-D-galactopyranose (rxn16742; gapfilling)
Squalene 2,3-oxide => Shionon (rxn16744; gapfilling)
Squalene 2,3-oxide => Parkeol (rxn16745; gapfilling)
Squalene 2,3-oxide => Glutinol (rxn16747; gapfilling)
Prosolanapyrone III => (-)-Solanapyrone A (rxn16756; gapfilling)
O2 + Thymine + FMNH2 => FMN + (Z)-2-Methylureidoacrylate peracid (rxn16777; gapfilling)
H2O + 2 Cytochrome c3+ + Lupanine <=> 2 Cytochrome c2+ + 17-Hydroxylupanine (rxn16778; gapfilling)
S-Adenosyl-L-methionine + 2-Oxo-5-guanidinopentanoate => S-Adenosyl-homocysteine + H+ + 5-Guanidino-3-methyl-2-oxopentanoate (rxn16779; gapfilling)
S-Adenosyl-L-methionine + Geranyldiphosphate => S-Adenosyl-homocysteine + H+ + (E)-2-Methylgeranyl diphosphate (rxn16780; gapfilling)
Phosphate + Chitobiose => N-Acetyl-D-glucosamine + N-Acetyl-alpha-D-glucosamine 1-phosphate (rxn16784; gapfilling)
Phosphate + Chitobiose => N-Acetyl-beta-D-glucosamine + N-Acetyl-alpha-D-glucosamine 1-phosphate (rxn16785; gapfilling)
ATP + Maltose => ADP + H+ + alpha-Maltose 1-phosphate (rxn16792; gapfilling)
ATP + UDP-N-acetylglucosamine => ADP + H+ + UDP-N-acetyl-D-glucosamine 3'-phosphate (rxn16793; gapfilling)
H2O + (Z)-2-Methylureidoacrylate peracid <=> H+ + Carbamate + (Z)-2-Methylperoxyaminoacrylate (rxn16796; gapfilling)
H2O + H+ + (Z)-2-Methylureidoacrylate peracid => CO2 + NH3 + (Z)-2-Methylperoxyaminoacrylate (rxn16797; gapfilling)
Geranyldiphosphate <=> PPi + Tricyclene (rxn16808; gapfilling)
Geranyldiphosphate => PPi + beta-Ocimene (rxn16809; gapfilling)
Geranyldiphosphate => PPi + (+)-3-Carene (rxn16810; gapfilling)
H2O + Geranyldiphosphate <=> PPi + 1,8-Cineol (rxn16811; gapfilling)
Geranyldiphosphate <=> PPi + (+)-Camphene (rxn16817; gapfilling)
Geranyldiphosphate <=> PPi + (-)-Comphene (rxn16818; gapfilling)
H2O + 4-Amino-5-aminomethyl-2-methylpyrimidine <=> NH3 + Toxopyrimidine (rxn16839; gapfilling)
2 NO <=> O2 + N2 (rxn16842; gapfilling)
Acyl-[acyl-carrier protein] + ACYL-SN-GLYCEROL-3P <=> ACP + L-PHOSPHATIDATE (rxn16846; gapfilling)
ATP + L-1-phosphatidyl-inositols <=> ADP + H+ + CPD-177 (rxn16849; gapfilling)
ATP + L-1-phosphatidyl-inositols <=> ADP + H+ + CPD-1108 (rxn16850; gapfilling)
D-ARABINOSE + NAD-P-OR-NOP <=> H+ + D-Arabinono-1,4-lactone + NADH-P-OR-NOP (rxn16854; gapfilling)
3beta-Hydroxy-4beta-methyl-5alpha-cholest-7-ene-4alpha-carboxylate + NAD-P-OR-NOP <=> CO2 + 4alpha-Methyl-5alpha-cholest-7-en-3-one + NADH-P-OR-NOP (rxn16861; gapfilling)
NAD + L-3-HYDROXYACYL-COA <=> NADH + H+ + 3-KETOACYL-COA (rxn16867; gapfilling)
H+ + p-hydroxyphenylpyruvate + NADH-P-OR-NOP <=> (R)-3-(4-Hydroxyphenyl)lactate + NAD-P-OR-NOP (rxn16869; gapfilling)
NAD + D-Mannitol <=> NADH + H+ + MANNOSE (rxn16872; gapfilling)
DL-Glyceryl 1-phosphate + NAD-P-OR-NOP <=> H+ + Glycerone-phosphate + NADH-P-OR-NOP (rxn16873; gapfilling)
NAD + 4-(Phosphonooxy)-L-threonine <=> NADH + H+ + 2-Amino-3-oxo-4-phosphonooxybutyrate (rxn16876; gapfilling)
L-Idonate + NAD-P-OR-NOP <=> H+ + 5-Dehydrogluconate + NADH-P-OR-NOP (rxn16877; gapfilling)
Isoamyl alcohol + NAD-P-OR-NOP <=> H+ + 3-Methylbutanal + NADH-P-OR-NOP (rxn16878; gapfilling)
NADP + GUANOSINE_DIPHOSPHATE_FUCOSE <=> NADPH + H+ + GDP-4-dehydro-D-rhamnose (rxn16880; gapfilling)
(2R)-3-Sulfolactate + NAD-P-OR-NOP <=> H+ + 3-Sulfopyruvate + NADH-P-OR-NOP (rxn16881; gapfilling)
2'-Deoxymugineic acid + NAD-P-OR-NOP <=> H+ + 3''-Deamino-3''-oxonicotianamine + NADH-P-OR-NOP (rxn16884; gapfilling)
6-Phospho-D-gluconate + NAD-P-OR-NOP <=> H+ + 6-Phospho-2-dehydro-D-gluconate + NADH-P-OR-NOP (rxn16890; gapfilling)
CO2 + Glycerate + NAD-P-OR-NOP <=> 2 H+ + Oxaloglycolate + NADH-P-OR-NOP (rxn16893; gapfilling)
D-Lactate + 2 Oxidized-cytochromes-c553 <=> Pyruvate + 2 H+ + 2 Reduced-cytochromes-c553 (rxn16894; gapfilling)
O2 + D-Mannitol => H2O2 + MANNOSE (rxn16899; gapfilling)
Dithiothreitol + Vitamin K1 oxide => Oxidized dithiothreitol + 3-Hydroxy-vitamin K (rxn16900; gapfilling)
Quinate + Quinones <=> 5-Dehydroquinate + Reduced-Quinones (rxn16901; gapfilling)
D-Fructose + beta-D-Glucose <=> Gluconolactone + Sorbitol (rxn16994; gapfilling)
L-Ascorbate + FERRICYTOCHROME-B5 <=> 2 H+ + Ascorbate radical + FERROCYTOCHROME-B5 (rxn16998; gapfilling)
2 Cytochromes-C-Oxidized + Ubiquinols <=> 2 H+ + 2 Cytochromes-C-Reduced + Ubiquinones (rxn16999; gapfilling)
H+ + Reduced nicotinamide riboside + Quinones <=> N-Ribosylnicotinamide + Reduced-Quinones (rxn17001; gapfilling)
Alkyl-Hydro-Peroxides + 2 PROT-CYS <=> H2O + Alcohols + Protein-Disulfides (rxn17048; gapfilling)
H2 + Menaquinones <=> Menaquinols (rxn17049; gapfilling)
4 H2O + O2 + 4 S <=> 4 H+ + 2 Sulfite + 2 H2S (rxn17061; gapfilling)
O2 + 2-Oxoglutarate + Procollagen L-proline <=> CO2 + Succinate + [procollagen] trans 4-hyroxy-L-proline (rxn17063; gapfilling)
O2 + 2-Oxoglutarate + L-Proline => CO2 + Succinate + trans-L-3-Hydroxyproline (rxn17064; gapfilling)
O2 + 3 H+ + Anthranilate + NADH-P-OR-NOP <=> CO2 + NH3 + Catechol + NAD-P-OR-NOP (rxn17066; gapfilling)
2 NADPH + 2 O2 + 2 H+ + L-Isoleucine => 3 H2O + 2 NADP + CO2 + (E)-2-methylbutanal oxime (rxn17073; gapfilling)
NADPH + O2 + H+ + 4-Hydroxybenzyl cyanide => H2O + NADP + (S)-4-Hydroxymandelonitrile (rxn17081; gapfilling)
O2 + H+ + CMP-N-acetylneuraminate + NADH-P-OR-NOP <=> H2O + CMP-NeuNGc + NAD-P-OR-NOP (rxn17082; gapfilling)
O2 + 2 H+ + 4-Hydroxybenzoate + NADH-P-OR-NOP <=> H2O + CO2 + Quinol + NAD-P-OR-NOP (rxn17091; gapfilling)
O2 + 4'-Hydroxyacetophenone + NADH-P-OR-NOP <=> H2O + 4-Hydroxyphenylacetate + NAD-P-OR-NOP (rxn17098; gapfilling)
O2 + H+ + Lithocholate + NADH-P-OR-NOP <=> H2O + Murideoxycholic acid + NAD-P-OR-NOP (rxn17110; gapfilling)
O2 + H+ + 5beta-Cholestane-3alpha,7alpha-diol + NADH-P-OR-NOP <=> H2O + 3alpha,7alpha,12alpha-Trihydroxycoprostane + NAD-P-OR-NOP (rxn17112; gapfilling)
O2 + Cholesterol + Reduced-adrenal-ferredoxins <=> H2O + Pregnenolone + Isohexanal + Oxidized-adrenal-ferredoxins (rxn17115; gapfilling)
O2 + Anthranilate + TETRA-H-BIOPTERIN => H2O + 3-Hydroxyanthranilate + BIOPTERIN (rxn17116; gapfilling)
O2 + 2 H+ + CMP-N-acetylneuraminate + 2 FERROCYTOCHROME-B5 <=> H2O + CMP-NeuNGc + 2 FERRICYTOCHROME-B5 (rxn17117; gapfilling)
O2 + 2 H+ + strcoa + 2 FERROCYTOCHROME-B5 <=> 2 H2O + cis-octadec-9-enoyl-coa + 2 FERRICYTOCHROME-B5 (rxn17118; gapfilling)
O2 + Stearoyl-[acyl-carrier protein] + Donor-H2 <=> 2 H2O + Acceptor + Oleoyl-ACPs (rxn17120; gapfilling)
O2 + Linoleoyl-CoA + Donor-H2 <=> 2 H2O + gamma-Linolenoyl-CoA + Acceptor (rxn17121; gapfilling)
O2 + Phytosphingosine + Donor-H2 <=> 2 H2O + Acceptor + 4-hydroxy-trans-8-sphingenine (rxn17122; gapfilling)
O2 + ACYL-COA + Donor-H2 <=> 2 H2O + Acceptor + Delta-11-acyl-CoAs (rxn17123; gapfilling)
O2 + H+ + Lathosterol + NADH-P-OR-NOP <=> 2 H2O + Provitamin D3 + NAD-P-OR-NOP (rxn17125; gapfilling)
O2 + Androstenedione + Donor-H2 <=> H2O + Testololactone + Acceptor (rxn17129; gapfilling)
O2 + Vitamin K1 + Donor-H2 <=> H2O + Vitamin K1 oxide + Acceptor (rxn17131; gapfilling)
O2 + H+ + Myristoyl-CoA + NADH-P-OR-NOP <=> 2 H2O + (11E)-Tetradecenoyl-CoA + NAD-P-OR-NOP (rxn17133; gapfilling)
O2 + H+ + Myristoyl-CoA + NADH-P-OR-NOP <=> 2 H2O + (11Z)-Tetradecenoyl-CoA + NAD-P-OR-NOP (rxn17134; gapfilling)
O2 + H+ + Linoleate + NADH-P-OR-NOP <=> 2 H2O + Crepenynate + NAD-P-OR-NOP (rxn17135; gapfilling)
O2 + Cholesterol + Donor-H2 <=> H2O + 25-Hydroxycholesterol + Acceptor (rxn17144; gapfilling)
2 H+ + O2- + Reduced-Rubredoxins <=> H2O2 + Oxidized-Rubredoxins (rxn17145; gapfilling)
H2O + Deoxy-Ribonucleoside-Triphosphates + Ox-Thioredoxin <=> Red-Thioredoxin + Ribonucleoside-Triphosphates (rxn17147; gapfilling)
H2O + Phenylacetyl-CoA + 2 Quinones <=> Phenylglyoxylyl-CoA + 2 Reduced-Quinones (rxn17148; gapfilling)
H2O + (25R)-3alpha,7alpha,12alpha-Trihydroxy-5beta-cholestan-26-oyl-CoA + Acceptor <=> (24R)-hydroxy,(25R)-trihydroxycholestanoyl-CoA + Donor-H2 (rxn17195; gapfilling)
H2O + NAD + CoA + 3-Oxo-2-methylpropanoate <=> NADH + H+ + Propionyl-CoA + H2CO3 (rxn17200; gapfilling)
H2O + NAD + CoA + (S)-Methylmalonate semialdehyde <=> NADH + H+ + Propionyl-CoA + H2CO3 (rxn17201; gapfilling)
H2O + Allysine + NAD-P-OR-NOP <=> 2 H+ + L-2-Aminoadipate + NADH-P-OR-NOP (rxn17202; gapfilling)
H2O + CO + 2 Cytochromes-B561-Ox <=> CO2 + 3 H+ + 2 Cytochromes-B561-Red (rxn17204; gapfilling)
O2 + 2 H+ + p-hydroxyphenylpyruvate => H2O + CO2 + 4-Hydroxyphenylacetate (rxn17205; gapfilling)
CO2 + BCAA-dehydrogenase-2MP-DH-lipoyl => H+ + 3-Methyl-2-oxobutanoate + BCAA-dehydrogenase-lipoyl (rxn17206; gapfilling)
H2O + CO + Oxidized-ferredoxins <=> CO2 + 3 H+ + Reduced-ferredoxins (rxn17208; gapfilling)
H2O + Aldehydes + 2 Oxidized-ferredoxins <=> 2 H+ + Carboxylates + 2 Reduced-ferredoxins (rxn17209; gapfilling)
H2O + Glyceraldehyde3-phosphate + 2 Oxidized-ferredoxins => 3 H+ + 3-Phosphoglycerate + 2 Reduced-ferredoxins (rxn17211; gapfilling)
CoA + 3-Methyl-2-oxobutanoate + Oxidized-ferredoxins => CO2 + H+ + Isobutyryl-CoA + Reduced-ferredoxins (rxn17212; gapfilling)
CoA + Indolepyruvate + Oxidized-ferredoxins => CO2 + H+ + S-2-(Indol-3-yl)acetyl-CoA + Reduced-ferredoxins (rxn17213; gapfilling)
H2O + Acceptor + Aldehydes <=> H+ + Carboxylates + Donor-H2 (rxn17214; gapfilling)
H2O + Arsenite + Acceptor <=> H+ + Arsenate + Donor-H2 (rxn17217; gapfilling)
H2O + Methanamine + Acetylphosphate + Ox-Thioredoxin <=> Phosphate + H+ + Sarcosine + Red-Thioredoxin (rxn17219; gapfilling)
Phosphate + H+ + BET + Red-Thioredoxin => H2O + Acetylphosphate + (CH3)3N + Ox-Thioredoxin (rxn17220; gapfilling)
NADPH + H+ + 2-hydroxy-6-oxo-6-phenyl-2,4-hexadienoate => NADP + 2,6-Dioxo-6-phenylhexanoate (rxn17221; gapfilling)
Biliverdin + Reduced-ferredoxins => 15,16-Dihydrobiliverdin (rxn17227; gapfilling)
2 ADP + 2 Phosphate + Cyclohexa-1,5-dienecarbonyl-CoA + Oxidized-ferredoxins <=> 2 H2O + 2 ATP + Benzoyl-CoA + Reduced-ferredoxins (rxn17231; gapfilling)
13,14-Dihydroretinol + Acceptor <=> Retinol + Donor-H2 (rxn17236; gapfilling)
H2O + NAD + (3S,5S)-3,5-diaminocaproate => NADH + NH3 + H+ + (S)-5-Amino-3-oxohexanoate (rxn17239; gapfilling)
H2O + L-Aspartate + NAD-P-OR-NOP <=> NH3 + Oxaloacetate + H+ + NADH-P-OR-NOP (rxn17240; gapfilling)
Tetrahydropteridine + NAD-P-OR-NOP <=> H+ + Dihydropteridine + NADH-P-OR-NOP (rxn17245; gapfilling)
H2O + Oxidized glutathione + Pyrimidodiazepines <=> 2 GSH + 6-Pyruvoyltetrahydropterin (rxn17249; gapfilling)
ETF-Reduced + Ubiquinones <=> ETF-Oxidized + Ubiquinols (rxn17250; gapfilling)
H2O + (CH3)2NH + ETF-Oxidized <=> Formaldehyde + Methanamine + ETF-Reduced (rxn17252; gapfilling)
H2O + (CH3)3N + ETF-Oxidized <=> Formaldehyde + (CH3)2NH + ETF-Reduced (rxn17253; gapfilling)
H2O + N6-Dimethylallyladenine + Acceptor <=> Adenine + 3-Methylbut-2-enal + Donor-H2 (rxn17254; gapfilling)
H+ + 5,10-Methylenetetrahydromethanopterin + Oxidized-Factor-F420 <=> 5,10-Methenyltetrahydromethanopterin + Reduced-Factor-F420 (rxn17255; gapfilling)
NAD-P-OR-NOP + Protein-Dithiols <=> H+ + NADH-P-OR-NOP + Protein-Disulfides (rxn17257; gapfilling)
NADP + HCN + Cbl <=> NADPH + Dicopac (rxn17259; gapfilling)
H2O + 2-Acetamidofluorene + NAD-P-OR-NOP <=> H+ + N-Hydroxy-2-acetamidofluorene + NADH-P-OR-NOP (rxn17261; gapfilling)
H2O + 4-Hydroxyaminoquinoline N-oxide + 2 NAD-P-OR-NOP <=> 2 H+ + 4-Nitroquinoline 1-oxide + 2 NADH-P-OR-NOP (rxn17262; gapfilling)
7 H+ + Nitrite + 6 Cytochromes-C-Reduced => 2 H2O + NH3 + 6 Cytochromes-C-Oxidized (rxn17263; gapfilling)
H2O + (CH3)3N + 2 Cytochromes-C-Oxidized <=> 3 H+ + (CH3)3NO + 2 Cytochromes-C-Reduced (rxn17265; gapfilling)
3 H+ + Nitrate + 2 Reduced-ferredoxins => H2O + Nitrite + 2 Oxidized-ferredoxins (rxn17266; gapfilling)
Hydrazine + 2 Acceptor <=> N2 + 2 Donor-H2 (rxn17267; gapfilling)
H2O + Ox-Thioredoxin + Protein-L-methionine <=> Protein-L-methionine-R-S-oxides + Red-Thioredoxin (rxn17270; gapfilling)
H2O + L-Methionine + Ox-Thioredoxin <=> L-Methionine (S)-S-oxide + Red-Thioredoxin (rxn17271; gapfilling)
H2O + L-Methionine + Ox-Thioredoxin <=> L-Methionine (R)-S-oxide + Red-Thioredoxin (rxn17272; gapfilling)
2 GSH + Cystine <=> 2 L-Cysteine + Oxidized glutathione (rxn17273; gapfilling)
Oxidized glutathione + Xanthine-dehydrogenases <=> 2 GSH + Xanthine-oxidases (rxn17274; gapfilling)
3-phosphoadenylylsulfate + Red-Thioredoxin => Adenosine 3-5-bisphosphate + H+ + Sulfite + Ox-Thioredoxin (rxn17275; gapfilling)
2 H2S2O3 + Quinones <=> Tetrathionate + Reduced-Quinones (rxn17277; gapfilling)
ATP + peroxiredoxin-(S-hydroxy-S-oxocysteine) + Protein-Dithiols <=> ADP + Phosphate + peroxiredoxin-(S-hydroxycysteine) + Protein-Disulfides (rxn17368; gapfilling)
H+ + I- + 3,3',5'-Triiodo-L-thyronine + Acceptor <=> Donor-H2 + 3,3',5,5'-tetraiodo-L-thyronine (rxn17371; gapfilling)
S + Donor-H2 <=> H2S + Acceptor (rxn17373; gapfilling)
H+ + Cl- + TCE + Acceptor <=> PCE + Donor-H2 (rxn17374; gapfilling)
NADP + 11-Beta-Hydroxysteroids1 <=> NADPH + H+ + 11-Oxosteroids (rxn17377; gapfilling)
(5Z)-(15S)-11alpha-Hydroxy-9,15-dioxoprostanoate + NAD-P-OR-NOP <=> H+ + (5Z,13E)-11alpha-Hydroxy-9,15-dioxoprost-13-enoate + NADH-P-OR-NOP (rxn17381; gapfilling)
1-Lysophosphatidates + ACYL-COA <=> CoA + L-PHOSPHATIDATE (rxn17382; gapfilling)
ACYL-COA + CPD-409 <=> CoA + 1,2-Diacyl-sn-glycerol (rxn17383; gapfilling)
H2O + 2-Furoyl-CoA + Acceptor <=> H+ + S-(5-Hydroxy-2-furoyl)-CoA + Donor-H2 (rxn17386; gapfilling)
2-Methylbutyryl-CoA + ETF-Oxidized <=> Tiglyl-CoA + ETF-Reduced (rxn17390; gapfilling)
(2S,3S)-2-hydroxybutane-1,2,3-tricarboxylate <=> H2O + cis-2-Methylaconitate (rxn17391; gapfilling)
H2O + Oxaloacetate + Propionyl-CoA => CoA + H+ + (2S,3S)-2-hydroxybutane-1,2,3-tricarboxylate (rxn17392; gapfilling)
NADPH + O2 + H+ + 2-Octaprenyl-6-methoxyphenol => H2O + NADP + 2-Octaprenyl-6-methoxy-1,4-benzoquinol (rxn17394; gapfilling)